Compound: Tryparedoxin disulfide
KEGG compound C16664

Reactions:
* Tryparedoxin + ROOH <=> Tryparedoxin disulfide + H2O + ROH (R08360, EC 1.11.1.-)
* Trypanothione + Tryparedoxin disulfide <=> Trypanothione disulfide + Tryparedoxin (R08361)
* 2'-Deoxyribonucleoside diphosphate + Tryparedoxin disulfide + H2O <=> Ribonucleoside diphosphate + Tryparedoxin (R08363, EC 1.17.4.1)

Pathways:
* Glutathione metabolism (map00480)
* Metabolic pathways (map01100)

Cross-references:
* PubChem: 51090988
* ChEBI: 80650
